A human signalling or metabolic network element (an asterisk marks a variant)

Definition
(IpaB+IpaC,IpaD) -> (ITGA5+ITGB1) -> (PTK2+PXN) -> (TLN+VCN) -> (ACTB,ACTG1)

Steps
(1) (IpaB+IpaC,IpaD) ((sipB+sipC), sipD) activates (ITGA5+ITGB1).
(2) (ITGA5+ITGB1) activates (PTK2+PXN).
(3) (PTK2+PXN) activates (TLN+VCN) ((TLN1, TLN2)+VCL).
(4) (TLN+VCN) activates (ACTB,ACTG1).

Perturbants
- K13285 (IpaB)  sipB; invasin B
- K13286 (IpaC)  sipC; invasin C
- K13287 (IpaD)  sipD; invasin D

Genes
- ITGA5; integrin subunit alpha 5 (GeneID 3678)
- ITGB1; integrin subunit beta 1 (GeneID 3688)
- PTK2; protein tyrosine kinase 2 (GeneID 5747)
- PXN; paxillin (GeneID 5829)
- TLN1; talin 1 (GeneID 7094)
- TLN2; talin 2 (GeneID 83660)
- VCL; vinculin (GeneID 7414)
- ACTB; actin beta (GeneID 60)
- ACTG1; actin gamma 1 (GeneID 71)

This network is Shigella IpaB/C/D to ITGA/B-TALIN/VINCULIN signaling pathway.
KEGG network element N01081, Homo sapiens
Type: Pathogen

Network maps
- Shigella (nt06182)

Pathways
- Shigellosis (hsa05131)

Diseases
- Shigellosis (H00299)

References
- Watarai M et al. rho, a small GTP-binding protein, is essential for Shigella invasion of epithelial cells. J Exp Med 185:281-92 (1997) PMID:9016877
- Watarai M et al. Interaction of Ipa proteins of Shigella flexneri with alpha5beta1 integrin promotes entry of the bacteria into mammalian cells. J Exp Med 183:991-9 (1996) PMID:8642302
